# carboxypeptidase D
KEGG ortholog K01288
Symbol: KEX1
EC: 3.4.16.6

[Functional classification]
  KEGG Orthology (KO) > Brite Hierarchies > Protein families: metabolism > Peptidases and inhibitors
  Enzymes > 3. Hydrolases > 3.4  Acting on peptide bonds (peptidases) > 3.4.16  Serine-type carboxypeptidases > 3.4.16.6  carboxypeptidase D
  Peptidases and inhibitors > Serine peptidases > Family S10

[Genes in model organisms]
  Saccharomyces cerevisiae (budding yeast): KEX1
  Schizosaccharomyces pombe (fission yeast): kex1, sxa2

[Cross-references]
  COG: COG2939
  GO: 0004185

[References]
  Hauptmann P and Lehle L. Kex1 protease is involved in yeast cell death induced by defective N-glycosylation, acetic acid, and chronological aging. J Biol Chem 283:19151-63 (2008) PMID:18474590
